Automatic matches of the figure's words to Homo sapiens gene names (unchecked): NOTCH3, NOTCH2, NOTCH4, NOTCH1

Caption: Notch signalling controls proliferation of cardiac stem cells and of immature cardiomyocytes. In terminally differentiated cardiomyocytes Notch signalling is switched off and it becomes transiently activated following an ischemic insult, conferring apoptosis protection. Prolonged activation of Notch in mature cardiomyocytes lead instead to apoptosis.
Paper: The role of Notch pathway in cardiovascular diseases. Giorgio Aquila, et al. Glob Cardiol Sci Pract. 2013;2013(4):364-371. PMC3991209, F3
Pathway figure: Notch signalling controls proliferation of cardiac stem cells and of immature cardiomyocytes
